Cd59a (MGI:MGI:109177)
GO-CAM causal activity model. Organism: Mus musculus.

Annotated activities:
- Cd59a acts causally upstream of or within regulation of complement activation [sequence orthology: PMID 25284781]
- Cd59a acts causally upstream of or within negative regulation of activation of membrane attack complex [direct assay: PMID 11471050]
- Cd59a acts causally upstream of or within regulation of complement-dependent cytotoxicity [sequence orthology: PMID 25284781]
Other statements:
- Cd59a (located in cell surface) [direct assay: PMID 11471050]
- Cd59a (located in external side of plasma membrane (part of erythrocyte)) [direct assay: PMID 18947875]
- Cd59a (located in plasma membrane) [direct assay: PMID 11471050]